Pathway figure: Summary of the mitophagy signaling pathway
Paper: The Role of Mitophagy in Ischemic Stroke. Ziqi Shao, et al. Front Neurol. 2020;11:608610. PMC7793663, F2

Caption: Summary of the mitophagy signaling pathway. When the cell is stimulated, the mitochondria will be damaged. Then the mitochondrial transmembrane potential (ΔΨm) drops, and mitophagy will be activated. PINK1 accumulates on the outer mitochondrial membrane, phosphorylates Parkin and recruits Parkin from the cytoplasm to the mitochondria. Activated Parkin can ubiquitinate the voltage-dependent anion channels 1 (VDAC1) of damaged mitochondria, Then, Parkin is recognized and bound by the signal adaptor protein p62/SQSTM1. P62 could recruit ubiquitinated substances into autophagosomes by binding to microtubule-associated protein light chain 3 (LC3). Bnip3, Nix and phosphorylated FUNDC1 can also connect to LC3 to promote mitophagy. Subsequent mitophagosomes are formed, which bind to lysosomes, and finally lyse damaged mitochondria.
